Reactions of EC class 6.2.2 outside named pathways (BKMS-react)

1. ATP + sulfide + a [methyl-coenzyme M reductase]-glycine = ADP + phosphate + a [methyl-coenzyme M reductase]-thioglycine
   enzyme: thioglycine synthase (EC 6.2.2.1)
   note: natural substrates, generic, protein
   ids: MetaCyc RXN-21202; BRENDA BR53092
2. ATP + a [protein]-(L-amino acyl-L-serine) = ADP + phosphate + a [protein]-(S,S)-2-(C-substituted-aminomethyl)-4-acyl-2-oxazoline
   enzyme: oxazoline synthase (EC 6.2.2.2)
   note: natural substrates, generic, protein
   ids: MetaCyc RXN-21185; BRENDA BR53124
3. ATP + a [protein]-(L-amino acyl-L-threonine) = ADP + phosphate + a [protein]-(S,S)-2-(C-substituted-aminomethyl)-4-acyl-5-methyl-2-oxazoline
   enzyme: oxazoline synthase (EC 6.2.2.2)
   note: natural substrates, generic, protein
   ids: MetaCyc RXN-21186; BRENDA BR53125
4. ATP + a [protein]-(L-amino acyl-L-cysteine) = ADP + phosphate + a [protein]-(1S,4R)-2-(C-substituted-aminomethyl)-4-acyl-2-thiazoline
   enzyme: oxazoline synthase (EC 6.2.2.2); thiazoline synthase (EC 6.2.2.3)
   note: natural substrates, generic, protein
   ids: MetaCyc RXN-21181; BRENDA BR53126
5. ATP + [protein]-(L-amino acyl-L-cysteine) = AMP + diphosphate + [protein]-(1S,4R)-2-(C-substituted-aminomethyl)-4-acyl-2-thiazoline + H+
   enzyme: thiazoline synthase (EC 6.2.2.3)
   note: natural substrates, generic, protein
   ids: MetaCyc RXN-21184
6. ATP + [BalhA1]-(L-amino acyl-L-cysteine) = ADP + phosphate + [BalhA1]-(1S,4R)-2-(C-substituted-aminomethyl)-4-acyl-2-thiazoline
   enzyme: oxazoline synthase (EC 6.2.2.2)
   note: natural substrates, generic
   ids: BRENDA BS454350
7. ATP + [LynE]-(L-amino acyl-L-cysteine) = ADP + phosphate + [LynE]-(1S,4R)-2-(C-substituted-aminomethyl)-4-acyl-2-thiazoline
   enzyme: thiazoline synthase (EC 6.2.2.3)
   note: natural substrates, generic
   ids: BRENDA BS454351
8. ATP + [TruE2]-(L-amino acyl-L-cysteine) = ADP + phosphate + [TruE2]-(1S,4R)-2-(C-substituted-aminomethyl)-4-acyl-2-thiazoline
   enzyme: oxazoline synthase (EC 6.2.2.2); thiazoline synthase (EC 6.2.2.3)
   note: natural substrates, generic
   ids: BRENDA BS454354
9. ATP + [TruE2]-(L-amino acyl-L-threonine) = ADP + phosphate + [TruE2]-(S,S)-2-(C-substituted-aminomethyl)-4-acyl-5-methyl-2-oxazoline
   enzyme: oxazoline synthase (EC 6.2.2.2)
   note: natural substrates, generic
   ids: BRENDA BS454355
10. ATP + sulfide + a [methyl-coenzyme M reductase alpha-subunit McrA]-glycine465 = ADP + phosphate + a [methyl-coenzyme M reductase alpha-subunit McrA]-thioglycine465
   enzyme: thioglycine synthase (EC 6.2.2.1)
   note: natural substrates, generic
   ids: BRENDA BS454347
11. ATP + sulfide + [methyl-coenzyme M reductase alpha-subunit McrA]-glycine = ADP + phosphate + [methyl-coenzyme M reductase alpha-subunit McrA]-thioglycine
   enzyme: thioglycine synthase (EC 6.2.2.1)
   note: natural substrates, generic
   ids: BRENDA BS454349
12. ATP + sulfide + [methyl-coenzyme M reductase alpha-subunit McrA]-glycine465 = ADP + phosphate + [methyl-coenzyme M reductase alpha-subunit McrA]-thioglycine465
   enzyme: thioglycine synthase (EC 6.2.2.1)
   note: natural substrates, generic
   ids: BRENDA BS454348